Kinetic measurements of one enzymatic reaction
Canis familiaris: trans-1,2-dihydrobenzene-1,2-diol dehydrogenase (EC 1.3.1.20), DHDH (Q9TV68). Source: Identity of dimeric dihydrodiol dehydrogenase as NADP(+)-dependent D-xylose dehydrogenase in pig liver (PMID 11306093).
  forward direction; tissue liver; rate law Sequential ordered Bi Bi; pH 7.5, 25 °C; concentration(NADP+) 0.00025 M, Km(2-Deoxy-D-glucose) 0.097 M, Vmax 5.833e-05 mol s^-1 g^-1
Macaca fuscata: trans-1,2-dihydrobenzene-1,2-diol dehydrogenase (EC 1.3.1.20), DHDH (Q7JK39). Source: Identity of dimeric dihydrodiol dehydrogenase as NADP(+)-dependent D-xylose dehydrogenase in pig liver (PMID 11306093).
  forward direction; tissue kidney; rate law Sequential ordered Bi Bi; pH 7.5, 25 °C; concentration(NADP+) 0.00025 M, Km(2-Deoxy-D-glucose) 0.091 M, Vmax 0.0001833 mol s^-1 g^-1
Oryctolagus cuniculus: trans-1,2-dihydrobenzene-1,2-diol dehydrogenase (EC 1.3.1.20), DHDH (Q9TV70). Source: Identity of dimeric dihydrodiol dehydrogenase as NADP(+)-dependent D-xylose dehydrogenase in pig liver (PMID 11306093).
  forward direction; tissue lens; rate law Sequential ordered Bi Bi; pH 7.5, 25 °C; concentration(NADP+) 0.00025 M, Km(2-Deoxy-D-glucose) 0.025 M, Vmax 5e-05 mol s^-1 g^-1
Sus scrofa: D-xylose 1-dehydrogenase (NADP+) (EC 1.1.1.179), DHDH (Q9TV69). Source: NADP(+)-dependent D-xylose dehydrogenase from pig liver. Purification and properties (PMID 2327952).
  forward direction; tissue liver; pH 7.5, 30 °C; kcat 22 s^-1, Vmax 4.833e-05 mol s^-1 g^-1, concentration(NADP+) 0.0005 M, Km(2-Deoxy-D-glucose) 0.054 M, concentration(2-Deoxy-D-glucose) 0.1 M, kcat/Km(2-Deoxy-D-glucose) 407 M^-1 s^-1
Sus scrofa: trans-1,2-dihydrobenzene-1,2-diol dehydrogenase (EC 1.3.1.20), DHDH (Q9TV69). Source: Identity of dimeric dihydrodiol dehydrogenase as NADP(+)-dependent D-xylose dehydrogenase in pig liver (PMID 11306093).
  forward direction; tissue liver; rate law Sequential ordered Bi Bi; pH 7.5, 25 °C; Vmax 4.5e-05 mol s^-1 g^-1, Km(2-Deoxy-D-glucose) 0.0087 M, concentration(NADP+) 0.00025 M

Reaction: NADP+ + 2-Deoxy-D-glucose <-> H+ + NADPH + 2-Deoxy-D-glucono-1,5-lactone (SABIO-RK)
MetaNetX Reaction: MNXR130296